Copper
Mytilus trossulus, Comparative Toxicogenomics Database, MeSH D003300

Copper results in decreased activity of protein:
- ACHE (PMID 20390930)

Interactions in context:
- [Copper co-treated with Cadmium] results in decreased activity of ACHE protein (PMID 20390930, 20401786)
